Regulator: WWTR1
Type: protein
Organism: Homo sapiens
Identifier: Q9GZV5
Protein name: WW domain-containing transcription regulator protein 1

Targets:
WWTR1 up-regulates Proliferation (phenotype) (indirect). PMID 23075495
WWTR1 up-regulates YAP/TAZ (protein family). PMID 30224758
WWTR1 down-regulates Apoptosis (phenotype) (indirect). PMID 23075495
WWTR1 down-regulates Cell_death (phenotype) (indirect). PMID 23075495
WWTR1 up-regulates MYOD1 by binding. PMID 20466877
WWTR1 up-regulates NKX2-1 by binding. PMID 16397409
WWTR1 up-regulates PAX3 by binding. PMID 16300735
WWTR1 up-regulates PAX8 by binding. PMID 19010321
WWTR1 up-regulates RUNX2 by binding. PMID 22153608
WWTR1 up-regulates SMAD2 by binding. PMID 21084559
WWTR1 up-regulates the activity of SMAD2 by binding. PMID 21084559
WWTR1 up-regulates the activity of SMAD3 by binding. PMID 21084559
WWTR1 up-regulates SMAD3 by binding. PMID 21084559
WWTR1 up-regulates the activity of TEAD (protein family) by binding. PMID 23431053
WWTR1 up-regulates TEAD1 by binding. PMID 23431053
WWTR1 up-regulates TEAD2 by binding. PMID 23431053
WWTR1 up-regulates TEAD3 by binding. PMID 23431053
WWTR1 up-regulates TEAD4 by binding. PMID 23431053
WWTR1 up-regulates TTF1 by binding. PMID 19010321
WWTR1 down-regulates DVL1 by binding. PMID 22153608
WWTR1 down-regulates PPARG by binding. PMID 22153608
WWTR1 increases the expression of BAK1 by transcriptional regulation (indirect). PMID 22470139
WWTR1 increases the expression of BAX by transcriptional regulation (indirect). PMID 22470139
WWTR1 increases the expression of LTBR by transcriptional regulation (indirect). PMID 22470139
WWTR1 increases the expression of SMAD3 by transcriptional regulation (indirect). PMID 22470139
WWTR1 represses the expression of ASNS by transcriptional regulation (indirect). PMID 22470139